Aldophosphamide (cpd04806) in ModelSEED biochemistry

formula C7H15Cl2N2O3P, charge 0, mass 276.0; SMILES NP(=O)(OCCC=O)N(CCCl)CCCl; InChIKey QMGUSPDJTPDFSF-UHFFFAOYSA-N

KEGG C07645

Formed in:
- 4-Hydroxycyclophosphamide <=> Aldophosphamide (rxn11806)
Consumed in:
- Aldophosphamide <=> H+ + Propenal + Phosphamide mustard (rxn11807)
- GSH + Aldophosphamide <=> H2O + 4-Glutathionyl cyclophosphamide (rxn11808, EC 2.5.1.18)
- NADH + H+ + Aldophosphamide <=> NAD + Alcophosphamide (rxn11809, EC 1.1.1.1)
- H2O + NAD + Aldophosphamide <=> NADH + 2 H+ + Carboxyphosphamide (rxn11810, EC 1.2.1.5)
- H2O + NADP + Aldophosphamide <=> NADPH + 2 H+ + Carboxyphosphamide (rxn11811, EC 1.2.1.5)